fatty acid β-oxidation II (plant peroxisome)

Organisms with evidence: Arabidopsis thaliana, Cucumis sativus
Source: PlantCyc 17.0

Reaction steps:
1. a 2,3,4-saturated fatty acid + coenzyme A + ATP => a 2,3,4-saturated fatty acyl CoA + pyrophosphate + AMP (EC 6.2.1; ACYLCOASYN-RXN)
   enzyme: acyl-CoA synthetase [Arabidopsis thaliana], encoded by AT3G05970
   enzyme: long-chain-fatty-acid-CoA ligase [Arabidopsis thaliana], encoded by AT5G27600
2. a 2,3,4-saturated fatty acyl CoA + dioxygen => a (2E)-2-enoyl-CoA + hydrogen peroxide (EC 1.3.3.6; RXN-11026)
   enzyme: acyl-CoA oxidase [Arabidopsis thaliana], encoded by AT5G65110; evidence: PMID 15743450. Note: Arabidopsis thaliana has six acyl-CoA oxidase (ACX) genes. In vitro enzyme assays have determined substrate specificities for ACX1 (long chain), ACX2 (very-long chain), ACX3 (medium chain) and ACX4 (short chain). In vivo studies of enzyme activities using each ACX mutants confirmed in vitro results.
   enzyme: acyl-CoA oxidase [Arabidopsis thaliana], encoded by AT3G51840; evidence: PMID 15743450, 27856910. Note: Arabidopsis thaliana has six acyl-CoA oxidase (ACX) genes. In vitro enzyme assays have determined substrate specificities for ACX1 (long chain), ACX2 (very-long chain), ACX3 (medium chain) and ACX4 (short chain). In vivo studies of enzyme activities using each ACX mutants confirmed in vitro results. The product of the ACX4 gene was shown to oxidize propanoyl-CoA and 4-hydroxybutanoyl-CoA with similar efficiency.
   enzyme: acyl-CoA oxidase [Arabidopsis thaliana], encoded by ACX1 (AT4G16760); located in peroxisome; evidence: PMID 15743450. Note: Arabidopsis thaliana has six acyl-CoA oxidase (ACX) genes. In vitro enzyme assays have determined substrate specificities for ACX1 (long chain), ACX2 (very-long chain), ACX3 (medium chain) and ACX4 (short chain). In vivo studies of enzyme activities using each ACX mutants confirmed in vitro results. In vivo, ACX1 is primarily responsible for C16-C20 substrates, ACX3 for C12 and C14, and ACX4 for C4 and C6. Expressing ACX1 in Escherichia coli followed by enzyme assay indicated that ACX1 is active with both medium- and long-chain acyl-CoAs. The activity with mono-unsaturated acyl-CoAs is slightly higher than with saturated. ACX1 showed maximum activity with C14-CoA. In vivo study of ACX1 mutant indicated ACX1 is primarily responsible for C16-C20 substrates. Genetic evidence indicated a role of ACX1 and ACX5 in jasmonic acid biosynthesis.
   enzyme: acyl-CoA oxidase [Arabidopsis thaliana], encoded by AT1G06290; located in peroxisome; evidence: PMID 15743450. Note: Arabidopsis thaliana has six acyl-CoA oxidase (ACX) genes. In vitro enzyme assays have determined substrate specificities for ACX1 (long chain), ACX2 (very-long chain), ACX3 (medium chain) and ACX4 (short chain). In vivo studies of enzyme activities using each ACX mutants confirmed in vitro results.
3. a (2E)-2-enoyl-CoA + H2O <=> a 2,3,4-saturated (3S)-3-hydroxyacyl-CoA (EC 4.2.1.17; ENOYL-COA-HYDRAT-RXN)
   enzyme: L-3-hydroxyacyl-CoA hydro-lyase [Cucumis sativus], encoded by MFP-a; evidence: PMID 8051146. Note: At least three forms of multifunctional protein (MFP) have been purified from cucumber peroxisome. MFP I (74 kDa) is a trifunctional enzyme possessing 2-enoyl-CoA hydratase (L-3-hydroxyacyl-CoA hydro-lyase), D-3-hydroxyacyl-CoA epimerase and L-3-hydroxyacyl-CoA dehydrogenase activities. MFP II (76.5 kDa) and MFP III (81 kDa) are tetrafunctional enzymes having delta-3, delta2-enoyl-CoA isomerase, 2-enoyl-CoA hydratase (L-3-hydroxyacyl-CoA hydro-lyase), D-3-hydroxyacyl-CoA epimerase and L-3-hydroxyacyl-CoA dehydrogenase activities. In addition, a cDNA clone was reported to encode a tetrafunctional MFP but differs from MFP II and MFP III. Expressing the cDNA in E. coli and characterization of the purified recombinant protein revealed four activities, delta-3, delta2-enoyl-CoA isomerase, 2-enoyl-CoA hydratase (L-3-hydroxyacyl-CoA hydro-lyase), D-3-hydroxyacyl-CoA epimerase and L-3-hydroxyacyl-CoA dehydrogenase activities. The ratio of the four activities is 1:4000:3:20.
   enzyme: enoyl-CoA hydratase [Arabidopsis thaliana], encoded by AT3G06860, AIM1 (AT4G29010)
   enzyme: L-3-hydroxyacyl-CoA hydro-lyase [Cucumis sativus], gene not recorded (protein MFP III); evidence: PMID 7766696, 8051146. Note: At least three forms of multifunctional protein (MFP) have been purified from cucumber peroxisome. MFP I (74 kDa) is a trifunctional enzyme possessing 2-enoyl-CoA hydratase (L-3-hydroxyacyl-CoA hydro-lyase), D-3-hydroxyacyl-CoA epimerase and L-3-hydroxyacyl-CoA dehydrogenase activities. MFP II (76.5 kDa) and MFP III (81 kDa) are tetrafunctional enzymes having delta-3, delta2-enoyl-CoA isomerase, 2-enoyl-CoA hydratase (L-3-hydroxyacyl-CoA hydro-lyase), D-3-hydroxyacyl-CoA epimerase and L-3-hydroxyacyl-CoA dehydrogenase activities. In addition, a cDNA clone was reported to encode a tetrafunctional MFP but differs from MFP II and MFP III. Expressing the cDNA in E. coli and characterization of the purified recombinant protein revealed four activities, delta-3, delta2-enoyl-CoA isomerase, 2-enoyl-CoA hydratase (L-3-hydroxyacyl-CoA hydro-lyase), D-3-hydroxyacyl-CoA epimerase and L-3-hydroxyacyl-CoA dehydrogenase activities. The ratio of the four activities is 1:4000:3:20.
4. a 2,3,4-saturated (3S)-3-hydroxyacyl-CoA + NAD+ <=> a 2,3,4-saturated 3-oxoacyl-CoA + NADH + H+ (EC 1.1.1.35; OHACYL-COA-DEHYDROG-RXN)
   enzyme: L-3-hydroxyacyl-CoA dehydrogenase [Cucumis sativus], encoded by MFP-a; evidence: PMID 8051146. Note: At least three forms of multifunctional protein (MFP) have been purified from cucumber peroxisome. MFP I (74 kDa) is a trifunctional enzyme possessing 2-enoyl-CoA hydratase (L-3-hydroxyacyl-CoA hydro-lyase), D-3-hydroxyacyl-CoA epimerase and L-3-hydroxyacyl-CoA dehydrogenase activities. MFP II (76.5 kDa) and MFP III (81 kDa) are tetrafunctional enzymes having delta-3, delta2-enoyl-CoA isomerase, 2-enoyl-CoA hydratase (L-3-hydroxyacyl-CoA hydro-lyase), D-3-hydroxyacyl-CoA epimerase and L-3-hydroxyacyl-CoA dehydrogenase activities. In addition, a cDNA clone was reported to encode a tetrafunctional MFP but differs from MFP II and MFP III. Expressing the cDNA in E. coli and characterization of the purified recombinant protein revealed four activities, delta-3, delta2-enoyl-CoA isomerase, 2-enoyl-CoA hydratase (L-3-hydroxyacyl-CoA hydro-lyase), D-3-hydroxyacyl-CoA epimerase and L-3-hydroxyacyl-CoA dehydrogenase activities. The ratio of the four activities is 1:4000:3:20.
   enzyme: 3-hydroxyacyl-CoA dehydrogenase [Arabidopsis thaliana], encoded by AT3G06860
   enzyme: L-3-hydroxyacyl-CoA dehydrogenase [Cucumis sativus], gene not recorded (protein MFP III); evidence: PMID 7766696, 8051146. Note: At least three forms of multifunctional protein (MFP) have been purified from cucumber peroxisome. MFP I (74 kDa) is a trifunctional enzyme possessing 2-enoyl-CoA hydratase (L-3-hydroxyacyl-CoA hydro-lyase), D-3-hydroxyacyl-CoA epimerase and L-3-hydroxyacyl-CoA dehydrogenase activities. MFP II (76.5 kDa) and MFP III (81 kDa) are tetrafunctional enzymes having delta-3, delta2-enoyl-CoA isomerase, 2-enoyl-CoA hydratase (L-3-hydroxyacyl-CoA hydro-lyase), D-3-hydroxyacyl-CoA epimerase and L-3-hydroxyacyl-CoA dehydrogenase activities. In addition, a cDNA clone was reported to encode a tetrafunctional MFP but differs from MFP II and MFP III. Expressing the cDNA in E. coli and characterization of the purified recombinant protein revealed four activities, delta-3, delta2-enoyl-CoA isomerase, 2-enoyl-CoA hydratase (L-3-hydroxyacyl-CoA hydro-lyase), D-3-hydroxyacyl-CoA epimerase and L-3-hydroxyacyl-CoA dehydrogenase activities. The ratio of the four activities is 1:4000:3:20.
5. a 2,3,4-saturated 3-oxoacyl-CoA + coenzyme A => a 2,3,4-saturated fatty acyl CoA + acetyl-CoA (EC 2.3.1.16; KETOACYLCOATHIOL-RXN)
   enzyme: 3-ketoacyl-CoA thiolase [Arabidopsis thaliana], encoded by KAT2 (AT2G33150); located in mitochondrion, peroxisome

Genes (10): AT3G05970, AT5G27600, AT5G65110, AT3G51840, ACX1, AT1G06290, MFP-a, AT3G06860, AIM1, KAT2

Identifier: PWY-5136
Pathway class: Fatty Acid Degradation
Part of: superpathway of glyoxylate cycle and fatty acid degradation
Linked pathways: a (2E)-2-enoyl-CoA -> fatty acid β-oxidation III (unsaturated, odd number); a 2,3,4-saturated (3S)-3-hydroxyacyl-CoA -> fatty acid β-oxidation IV (unsaturated, even number)
Expected taxonomic range: Fungi; Embryophyta
References: PMID 11755682, 12366803, 15743450, 11696182

Summary:
The major site for fatty acid β-oxidation in animal cells is the mitochondrion. In plant cells, on the other side, the major sites are the peroxisome and glyoxysome (a specialized peroxisome found only in germinating seeds). The mitochondrion is also active, but is most likely reponsible only for degradation of branched-chain fatty acids. Another major difference lies in the structure of the enzymes. In animal mitochondria each enzyme of β-oxidation is a separate soluble protein. In contrast, plant peroxisomes and glyoxysomes contain multifunctional proteins (MFP) that catalyze multiple steps of the pathway. The main biochemical difference between the animal and bacterial β-oxidation pathway (see fatty acid β-oxidation I (generic)) and the plant peroxisomal counterpart lies in the first step, which converts an acyl-CoA to a (2E)-2-enoyl-CoA. In bacteria or animal mitochondria, this reaction is catalyzed by acyl-CoA dehydrogenase. The electrons removed by the oxidation pass through the respiratory chain to oxygen, generating water as the final product. In plant peroxisomes, this reaction is catalyzed by short-chain acyl-CoA oxidase. The electrons pass directly to oxygen and produce hydrogen peroxide, which is immediately cleaved by peroxisomal catalases. It is still debated whether fatty acids are activated to acyl-CoAs prior or after their transportation into peroxisomes. Two peroxisomal acyl-CoA synthetases have been recently identified and characterized from Arabidopsis thaliana [PMID 12366803]. Both enzymes are able to activate the full spectrum of fatty acids naturally found in the seed, and both genes are strongly induced during seed germination. These observations suggest that the two peroxisomal enzymes are involved in the fatty acid β-oxidation pathway.
